Pathway figure: Schematic representation of the NALCN channelosome
Paper: The sodium leak channel, NALCN, in health and disease. Maud Cochet-Bissuel, et al. Front Cell Neurosci. 2014;8:132. PMC4033012, F2
Possible Homo sapiens genes, matched automatically to the figure's text: CASR, NALCN, UNC80, UNC79

Caption: Schematic representation of the NALCN channelosome. The NALCN ion channel interacts with the M3 muscarinic receptor (M3R) that activates the channel through a G protein-independent and Src Family of Tyrosine Kinases (SFK)-dependent pathway upon activation by acetylcholine (Swayne et al., ). UNC-80 interacts with NALCN and SFKs and acts as a scaffolding protein (Wang and Ren, ; Lu et al., ). In addition, UNC-80 is involved in the expression levels of NALCN and UNC-79 as well as their neuronal localization (Jospin et al., ; Yeh et al., ). UNC-79 interacts with UNC-80 but not NALCN and is involved in the expression levels and the neuronal localization of NALCN and UNC-80 (Yeh et al., ). CaSR was found to regulate NALCN channel activity by an uncharacterized mechanism involving G-proteins activation and UNC-80 (Lu et al., ). For clarity, NLF-1, an endoplasmic reticulum-resident protein that interacts with NALCN and is possibly involved in its folding is shown apart. It is not known whether the interactions mentioned above are direct or not.
